Gluconeogenesis in Acholeplasma laidlawii (strain PG-8A)

Class: Carbohydrate biosynthesis

Member: Glucose-6-phosphate isomerase, gene pgi (ACL_1358), UniProt A9NHX0, EC 5.3.1.9
  alpha-D-glucose 6-phosphate = beta-D-fructose 6-phosphate [RHEA:11816]
  Location: Cytoplasm
  Function: Catalyzes the reversible isomerization of glucose-6-phosphate to fructose-6-phosphate.
  Evidence for the pathway: by sequence model
